# hsa-miR-670-5p

Organism: Homo sapiens
Source: miRTarBase
Content: experimentally tested microRNA to target interactions; genes are those of the organism named

Repressed targets with strong evidence (2):
- PROX1 (prospero homeobox 1): Luciferase reporter assay, qRT-PCR, Western blot; PMID 26796260
- RBM24 (RNA binding motif protein 24): Luciferase reporter assay, Western blotting, Immunohistochemistry (IHC), qRT-PCR; PMID 33085761

Weak evidence from HITS-CLIP, PMID 19536157 (13):
C1D, DDX42, EIF1AD, GPAT4, HMGCLL1, MON1B, NFAM1, PIGQ, PNPO, STX6, TMEM174, TMSB4X, ZNF177

Weak evidence from HITS-CLIP, PMID 23313552 (3):
- HNRNPA1 (heterogeneous nuclear ribonucleoprotein A1)
- HNRNPA1L2 (heterogeneous nuclear ribonucleoprotein A1 like 2)
- PTBP1 (polypyrimidine tract binding protein 1)

Weak evidence from HITS-CLIP, PMID 23706177 (1):
HRH4

Weak evidence from HITS-CLIP, PMID 23824327 (31):
BACE2 BKGD C14orf180 CHRM3 CTBP2 CUL3 DPF2 EIF4E FAM174B FBLIM1 FGD1 GALNT10 GJB7 GPR45 GRAP2 GRIK4 HID1 ITPKC NEGR1 PANK1 PPM1H RCAN1 SEMA4G SEPTIN9 SIX1
SLCO4C1 SP1 TGIF2 TMEM59 TOM1L2 VEGFA

Weak evidence from HITS-CLIP, PMID 24906430 (1):
LINS1

Weak evidence from HITS-CLIP, PMID 28735896 (2):
TNPO3, CPLANE2

Weak evidence from PAR-CLIP, PMID 20371350 (4):
- SLC35G1 (solute carrier family 35 member G1)
- CLDN12 (claudin 12)
- MED4 (mediator complex subunit 4)
- PPP2CA (protein phosphatase 2 catalytic subunit alpha)

Weak evidence from PAR-CLIP, PMID 21572407 (10):
ANKRD33B NUP37 DYRK2 SLC67A2 DHX33 PPP1R37 ANAPC16 UBR7 AFG2A PCTP

Weak evidence from PAR-CLIP, PMID 22012620 (5):
- AWAT2 (acyl-CoA wax alcohol acyltransferase 2)
- EFNB2 (ephrin B2)
- HDHD2 (haloacid dehalogenase like hydrolase domain containing 2)
- HOXD1 (homeobox D1)
- KCTD15 (potassium channel tetramerization domain containing 15)

Weak evidence from PAR-CLIP, PMID 22100165 (2):
- SH3BP5L (SH3 binding domain protein 5 like)
- ZNHIT6 (zinc finger HIT-type containing 6)

Weak evidence from PAR-CLIP, PMID 22291592 (1):
- PLXDC1 (plexin domain containing 1)

Weak evidence from PAR-CLIP, PMID 23446348 (6):
EIF5, G3BP2, GOLGA8B, YOD1, ZNF354B, ZSWIM6

Weak evidence from PAR-CLIP, PMID 23592263 (7):
APPBP2, EHD1, GOLGA8A, REST, SGPL1, THSD4, TOR2A

Weak evidence from PAR-CLIP, PMID 24398324 (6):
BTG2 NBPF11 SCARB2 SEMA4C TSKU ZNF385A

Weak evidence from PAR-CLIP, PMID 26701625 (5):
- C1RL (complement C1r subcomponent like)
- MKNK2 (MAPK interacting serine/threonine kinase 2)
- NF2 (NF2, moesin-ezrin-radixin like (MERLIN) tumor suppressor)
- P4HB (prolyl 4-hydroxylase subunit beta)
- SEMA4B (semaphorin 4B)

Weak evidence from PAR-CLIP, PMID 27292025 (1):
TACC2
